TLR9 signaling pathways
Toll-like receptor 9 agonists and combination therapies: strategies to modulate the tumour immune microenvironment for systemic anti-tumour immunity. Zhangchi Dongye, et al. Br J Cancer. 2022 Jul 28 ;127(9):1584-1594. PMC9333350, SF1

The binding of CpG-ODN to TLR9 leads to the activation of type I IFN signaling pathway, NF-κB signaling pathway and MAPK signaling pathway, which promotes the expression and release of pro-inflammatory cytokines in target cells.

Possible Homo sapiens genes, matched automatically to the figure's text: UNC93B1, MYD88, IRF7, TLR9, IRAK4, IRAK1, TRAF6
